Hydrogen sulfide biosynthesis in Brevibacillus brevis (strain 47 / JCM 6285 / NBRC 100599)

Class: Sulfur metabolism

Sub-pathway: hydrogen sulfide from sulfite (NADPH route)
Step 1 of 1: Sulfite reductase [NADPH] hemoprotein beta-component, gene cysI (BBR47_58490), UniProt C0Z9X2, EC 1.8.1.2
  hydrogen sulfide + 3 NADP(+) + 3 H2O = sulfite + 3 NADPH + 4 H(+) [RHEA:13801]
  Cofactors: siroheme, [4Fe-4S] cluster
  Function: Component of the sulfite reductase complex that catalyzes the 6-electron reduction of sulfite to sulfide. This is one of several activities required for the biosynthesis of L-cysteine from sulfate.
  Evidence for the pathway: by sequence model
